Curated chemical-gene interactions, Comparative Toxicogenomics Database
Organism: Mus musculus

The compound results in increased phosphorylation of protein:
- Mapk1, Mapk3 (PMID 16954126)

The compound binds to protein:
- Oprm1 (PMID 14756803)

Interactions in context:
- ADORA2A protein affects the reaction [[the compound binds to OPRM1 protein] which results in increased activity of Guanosine 5'-O-(3-Thiotriphosphate)] (PMID 14756803)
- mitragynine pseudoindoxyl inhibits the reaction [[OPRM1 protein co-treated with the compound] results in increased activity of ARRB2 protein] (PMID 27556704)
- [OPRM1 protein co-treated with the compound] results in increased activity of ARRB2 protein (PMID 27556704)
- CCKBR protein affects the susceptibility to the compound (PMID 11880531)
- the compound inhibits the reaction [Carbon Tetrachloride results in increased expression of CD8A mRNA] (PMID 17299060)
- the compound inhibits the reaction [Carbon Tetrachloride results in increased expression of IL2RA mRNA] (PMID 17299060)
- the compound inhibits the reaction [Carbon Tetrachloride results in increased expression of ITGA2 mRNA] (PMID 17299060)
- connective tissue-activating peptide inhibits the reaction [the compound results in increased phosphorylation of MAPK1 protein] (PMID 16954126)
- connective tissue-activating peptide inhibits the reaction [the compound results in increased phosphorylation of MAPK3 protein] (PMID 16954126)
- 14-methoxymetopon inhibits the reaction [the compound binds to OPRM1 protein] (PMID 19800397)
- 14-O-methyloxymorphone inhibits the reaction [the compound binds to OPRM1 protein] (PMID 19800397)
- the compound binds to and results in increased activity of OPRM1 protein (PMID 27192616)
- [the compound binds to OPRM1 protein] which results in increased activity of Guanosine 5'-O-(3-Thiotriphosphate) (PMID 14756803)
- mitragynine inhibits the reaction [the compound binds to and results in increased activity of OPRM1 protein] (PMID 27192616)
- Morphine affects the reaction [the compound binds to OPRM1 protein] (PMID 19800397)
- OPRM1 gene mutant form inhibits the reaction [the compound binds to OPRM1 protein] (PMID 16893609, 16893609)
- Oxymorphone affects the reaction [the compound binds to OPRM1 protein] (PMID 19800397)

Effects on cell and tissue processes:
- 6-Cyano-7-nitroquinoxaline-2,3-dione inhibits the reaction [the compound results in increased glutamate secretion], in Hippocampus, Astrocytes, Cells, Cultured (PMID 30319359)
- the compound results in increased glutamate secretion, in Hippocampus, Astrocytes, Cells, Cultured (PMID 30319359)
- the compound results in increased glutamate secretion, in CA1 Region, Hippocampal, Astrocytes (PMID 30319359)
- KCNK2 protein affects the reaction [the compound results in increased glutamate secretion], in Hippocampus, Astrocytes, Cells, Cultured (PMID 30319359)
- OPRM1 protein affects the reaction [the compound results in increased glutamate secretion], in CA1 Region, Hippocampal, Astrocytes (PMID 30319359)

Compound: Enkephalin, Ala(2)-MePhe(4)-Gly(5)- (MeSH D020875)
